3,3'-Dichlorobenzidine
Rattus norvegicus, Comparative Toxicogenomics Database, MeSH D015101

Interactions in context:
- 3,3'-Dichlorobenzidine binds to and results in decreased activity of AHR protein (PMID 2555073)
- CYP4B1 protein results in increased metabolism of 3,3'-Dichlorobenzidine (PMID 9310344)
- POR protein affects the metabolism of 3,3'-Dichlorobenzidine (PMID 3130202)
